Organism: Pseudomonas aeruginosa PAO1
General function: Involved in oxidoreductase activity
Specific function: Succinate semialdehyde + NAD(P)(+) + H(2)O = succinate + NAD(P)H

Metabolites:
Glutaric acid; Hydrogen ion; NAD; NADH; NADP; NADPH; Succinic acid; Succinic acid semialdehyde; Water

Gene Ontology:
Function: catalytic activity; oxidoreductase activity; oxidoreductase activity, acting on the aldehyde or oxo group of donors; oxidoreductase activity, acting on the aldehyde or oxo group of donors, NAD or NADP as acceptor
Process: metabolic process; oxidation reduction

Protein: Succinate-semialdehyde dehydrogenase [NADP+] (gabD, PA0265); also called SSDH